Signaling pathway for the cytoprotective effect of STI571 in TRAIL-treated colon cancer cells
STI571 reduces TRAIL-induced apoptosis in colon cancer cells: c-Abl activation by the death receptor leads to stress kinase-dependent cell death. Duen-Yi Huang, et al. J Biomed Sci. 2012;19(1):35-35. PMC3348077, F7

Signaling pathway for the cytoprotective effect of STI571 in TRAIL-treated colon cancer cells. In addition to induce classical apoptotic cascade elicited by caspases, TRAIL-induced apoptosis in colon cancer cells requires p38 and JNK activation. We propose both kinase activation by TRAIL relies on activation of c-Abl, and the downstream targeting molecule p73. Abrogating c-Abl activity by STI571 can reduce TRAIL-mediated stress kinase activation and reduce cell apoptosis. Other signaling cascades and molecules involved in the TRAIL-induced stress kinases activation, such as TRAF2, RIP1, and MEKK1/MEKK4, cannot be excluded.

Automatic matches of the figure's words to Homo sapiens gene names (unchecked): TRADD, FADD, TRAF2
Automatic matches of the figure's words to Mus musculus gene names (unchecked): Tradd, Fadd, Traf2
